# Peptidase T (gene PEPT, UniProt Q1JMF5, HMDBP14576); also called Aminotripeptidase, Tripeptide aminopeptidase, Tripeptidase

Organism: Streptococcus pyogenes MGAS9429
EC: 3.4.11.4
Specific function: Cleaves the N-terminal amino acid of tripeptides.
Domains: Peptidase_M20 (PF01546), M20_dimer (PF07687)

## Associated metabolites
Tripeptide

## Gene Ontology
Biological process: peptide catabolic process
Cellular component: cytoplasm
Molecular function: zinc ion binding; tripeptide aminopeptidase activity; metallopeptidase activity

## References
PMID 16636287